L-sorbose:oxygen 5-oxidoreductase
KEGG reaction R01695

Equation:
L-Sorbose + Oxygen <=> 5-Dehydro-D-fructose + Hydrogen peroxide

Compounds:
- Oxygen (C00007, O2)
- Hydrogen peroxide (C00027, H2O2)
- L-Sorbose (C00247, C6H12O6)
- 5-Dehydro-D-fructose (C00273, C6H10O6)

Substrate-product pairs:
- L-Sorbose / 5-Dehydro-D-fructose (RC00101)
- Oxygen / Hydrogen peroxide (RC02755)

Enzymes:
- L-sorbose oxidase (EC 1.1.3.11)

Cross-references:
- RHEA: 17856
